Molecular mechanisms that control AII amacrine cell coupling
The ever-changing electrical synapse. John O’Brien. Curr Opin Neurobiol. ;0:64-72. PMC4252917, Figure 3

Molecular mechanisms that control AII amacrine cell coupling. Changes in steady-state coupling are accomplished by opposing actions of an activity-dependent phosphorylating mechanism and a diffusible cue-dependent dephosphorylating mechanism. Non-synaptic NMDA receptors associated with the Cx36 gap junctions are activated by spillover glutamate derived from On pathway bipolar cells in response to any light (left side). NMDA receptor activation in turn activates CaMKII and phosphorylates Cx36 to enhance coupling. In the presence of bright light (right side), dopaminergic amacrine cells secrete dopamine, which activates D1 dopamine receptors on AII amacrine cells and many other targets. Gs signaling from D1 receptors activates adenylyl cyclase, increasing PKA activity. PKA activity in turn activates PP2A, which dephosphorylates Cx36 to reduce coupling. PP1 inhibits the pathway and is presumed to dephosphorylate PP2A. The light thresholds for these two pathways differ by several orders of magnitude, imparting a biphasic pattern of electrical coupling that adapts the AII amacrine cell to operate in different light regimes.
